CGAS-STING signaling pathway
Immune Regulation of the cGAS-STING Signaling Pathway in the Tumor Microenvironment and Its Clinical Application. Feifei Pu, et al. Onco Targets Ther. 2021;14:1501-1516. PMC7935450, F1

The cGAS-STING signaling pathway. Exogenous and endogenous DNA activate cGAS to generate second messenger 2ʹ,3ʹ-cGAMP. After 2ʹ,3ʹ-cGAMP binds to the downstream receptor protein STING, STING transfers to golgi body and polymerization occurs, and then, TBK1, IRF3 and NF-κB were recruited. This promotes the phosphorylation of IRF3 and NF-κB and facilitates their entry into the nucleus, finally, the transcription of genes associated with inflammatory factors is activated.

Text mining of the figure suggests these Homo sapiens genes: CGAS, IRF3, TBK1
